FFAR4
Type: protein
Organism: Homo sapiens
Identifier: Q5NUL3
Protein name: Free fatty acid receptor 4

Curated causal relations that act on it:
3-(4-{[5-Fluoro-2-(4-methylphenyl)phenyl]methoxy}phenyl)propanoic acid (chemical) up-regulates the activity of FFAR4 by chemical activation.
  Evidence (PMID 31160049; Homo sapiens, HEK-293A cell; Ligand-GPCR dataset): Here we systematically quantified ligand-induced interactions between 148 GPCRs and all 11 unique G alpha subunit C-termini. For each receptor, we probed chimeric G alpha subunit activation via a transforming growth factor-alpha (TGF alpha) shedding response in HEK293 cells lacking endogenous Gq/11- and G12/13- signaling.   We defined positive coupling if any member of the subfamily scored LogRAi ≥ -1 and negative coupling if all of the members scored LogRAi < -1 (Figure 3A-B). ROC analysis gives AUC = 0.78 (Figure S4A) when considering high-confidence known coupling data and suggested a threshold of LogRAi ≥ -1.0 for defining true couplings.   The score associated to this interaction has a LogRAi ≥ -1.0.